Organism: Vibrio vulnificus CMCP6
Source: RegPrecise 3
Regulator type: Transcription factor
Regulation mode: activator (repressor)
Size: 4 genes in 2 operons
Method: comparative genomics reconstruction; positions are relative to the first gene's start codon

Regulated operons:
- norR1. Sites: CAGTGTCTAAATGACACTA at -76 (score 5.6); TTTTGTCATTTAGACACTA at -52 (score 5.5); AATTGTCATATTGACATTA at -32 (score 5.8). Genes: norR1 (VV21342): anaerobic nitric oxide reductase transcription regulator, Fis family.
- norV-norW-tehB. Sites: TAATGTCAATATGACAATT at -190 (score 5.8); TAGTGTCTAAATGACAAAA at -170 (score 5.5); TAGTGTCATTTAGACACTG at -146 (score 5.6). Genes: norV (VV21343): Anaerobic nitric oxide reductase flavorubredoxin; norW (VV21344): Nitric oxide reductase FlRd-NAD(+) reductase (EC 1.18.1.-); tehB (VV21345): tellurite resistance protein B.

Regulon: NorR regulon
Biological process: Nitrosative stress response
Effector: Nitric oxide
Regulator family: Fis
Regulator locus tag: VV21342
Regulog: NorR - Vibrionales
